MetJ regulon
Vibrio splendidus LGP32, RegPrecise 3

Biological process: Methionine metabolism; Methionine biosynthesis
Effector: S-adenosylmethionine
Regulator family: MetJ
Regulator locus tag: VS_2895
Regulog: MetJ - Vibrionales
Regulator type: Transcription factor
Regulation mode: repressor
Size: 16 genes in 11 operons
Method: comparative genomics reconstruction; positions are relative to the first gene's start codon

Regulated operons:
- metR. Sites: AGGCGTCT-(0)-GGATGGCT at -210 (score 6.7); GGACATCT-(0)-AGACGTTT at -89 (score 7.4). Genes: metR (VS_1144): Homocysteine-responsive transcriptional regulator of methionine metabolism, LysR family.
- metT. Sites: GGGCGTTT-(0)-AGACGTCT at -83 (score 6.7); AGACGTCT-(0)-AGACGTTG at -75 (score 7.6). Genes: metT (VS_II1202): Methionine transporter MetT, NhaC antiporter family.
- metB-metL. Sites: AGACATAT-(0)-AGACGTCC at -97 (score 7.5); AGACGTCC-(0)-GGAAGTGT at -89 (score 6.1); GGAAGTGT-(0)-TGACGTCT at -81 (score 6.1). Genes: metB (VS_2894): Cystathionine gamma-synthase (EC 2.5.1.48); metL (VS_2893): Aspartokinase (EC 2.7.2.4) / Homoserine dehydrogenase (EC 1.1.1.3).
- metN-metI-metQ. Sites: AGCCGTCT-(0)-AGACGTAA at -114 (score 6.8); AGACGTAA-(0)-AAATATCT at -106 (score 6.1). Genes: metN (VS_2382): Methionine ABC transporter ATP-binding protein; metI (VS_2383): Methionine ABC transporter permease protein; metQ (VS_2384): Methionine ABC transporter substrate-binding protein.
- metA. Sites: AGATGTAT-(0)-AGACGTCT at -41 (score 8); AGACGTCT-(0)-ACATATCT at -33 (score 6.6). Genes: metA (VS_1677): Homoserine O-succinyltransferase (EC 2.3.1.46).
- metK. Site: AGCCGTCT-(0)-AGATGTAG at -129 (score 6.8). Genes: metK (VS_2655): S-adenosylmethionine synthetase (EC 2.5.1.6).
- mtsA-mtsB-mtsC. Site: AGACCACT-(0)-AAACGGTC at -177 (score 4.7). Genes: mtsA (VS_II0189): Substrate-specific component MtsA of methionine-regulated ECF transporter; mtsB (VS_II0188): Duplicated ATPase component MtsB of energizing module of methionine-regulated ECF transporter; mtsC (VS_II0187): Transmembrane component MtsC of energizing module of methionine-regulated ECF transporter.
- btuB. Site: GGATGTAT-(0)-AGATGGCT at -215 (score 7). Genes: btuB (VS_2998): TonB-dependent outer membrane transporter for vitamin B12.
- metH. Site: AGACGTCT-(0)-AGACTCCT at -66 (score 7.3). Genes: metH (VS_0315): 5-methyltetrahydrofolate--homocysteine methyltransferase (EC 2.1.1.13).
- metJ. Sites: AGACGTCA-(0)-ACACTTCC at -107 (score 5.4); GGACGTCT-(0)-ATATGTCT at -91 (score 7.2). Genes: metJ (VS_2895): S-adenosylmethionine-responsive transcriptional repressor MetJ.
- metE. Sites: AAACGTCT-(0)-AGATGTCC at -208 (score 7); AGCCATCC-(0)-AGACGCCT at -87 (score 6.4). Genes: metE (VS_1145): 5-methyltetrahydropteroyltriglutamate--homocysteine methyltransferase (EC 2.1.1.14).
